Protein: PEX14 (peroxisomal biogenesis factor 14)
Organism: Homo sapiens
Source: PhosphoSitePlus regulatory sites
Protein type: Adaptor/scaffold
UniProt: O75381

Modified sites with a known effect (1):
- S232 phosphorylation: NRRQFPPsPSAPKIP | function: molecular association, regulation; protein conformation | protein binding: PEX14 (induced) | PMID 32854114
